The ExeAB (ExeAB) Secretin Assembly/Export Complex Family (TC 9.B.42)

Transporter Classification Database family. Class 9: Incompletely Characterized Transport Systems; subclass 9.B: Putative transport proteins.

The ExeAB complex of Aeromonas hydrophila is required for the localization and assembly of the oligomeric ring structure of the ExeD secretin of the main terminal branch (MTB) of the type II protein secretion system which secretes toxins such as aerolysin (Ast et al., 2002). In the absence of ExeAB, ExeD remains in a monomeric form in the inner membrane, while expression of exeAB allows appearance of the ExeD secretin ring structure in the outer membrane. It is not known if ExeAB plays a direct or indirect role in transport of ExeD.

ExeA is 547 aas with 1 putative TMS. ExeB is 226 aas with 1 or 2 putative TMSs. The ExeAB complex is found in the cytoplasmic membrane. Only a few homologues were revealed by BLAST searches, and most are sequence divergent. However, ExeA binds to peptidoglycan and forms a multimer for assembly of the type II secretion apparatus in Aeromonas hydrophila (Li & Howard et al., 2010).